Whole body adaptation to stress following activation of CRHR2 by CRH, leading to signaling via G-alpha-s ("stimulatory", activating adenylate cyclase) (Human).
Organism: Homo sapiens
Type: Gene Ontology causal activity model
Gene products: ADCY6, CRH, CRHR2, GNAS, MC4R, POMC

Activities:
1. corticotropin-releasing hormone activity, enabled by CRH [PMID 20966082]
   input: CRHR2 [PMID 20966082]
   occurs in: extracellular region [PMID 2839838]
   part of: positive regulation of corticotropin secretion (part of general adaptation syndrome) [PMID 11329063]
   directly positively regulates (+) step 2 (CRHR2 corticotrophin-releasing factor receptor activity) [PMID 32004469]

2. corticotrophin-releasing factor receptor activity, enabled by CRHR2 [PMID 20966082]
   input: GNAS [PMID 32004470]
   occurs in: plasma membrane [PMID 22689579]
   part of: adenylate cyclase-activating G protein-coupled receptor signaling pathway (part of positive regulation of corticotropin secretion (part of general adaptation syndrome)) [PMID 32004470]
   directly positively regulates (+) step 3 (GNAS G protein activity) [PMID 37963465]

3. G protein activity, enabled by GNAS [PMID 17110384]
   occurs in: cytoplasmic side of plasma membrane [PMID 12135370]
   part of: adenylate cyclase-activating G protein-coupled receptor signaling pathway [PMID 32698187]
   directly positively regulates (+) step 4 (ADCY6 adenylate cyclase activity) [PMID 17110384]

4. adenylate cyclase activity, enabled by ADCY6 [PMID 17916776, PMID 23842570]
   output: 3',5'-cyclic AMP [PMID 17916776, PMID 23842570]
   part of: adenylate cyclase-activating G protein-coupled receptor signaling pathway [PMID 17110384]
   indirectly positively regulates (+) step 5 (POMC hormone activity) [PMID 17916776, PMID 23842570]

5. hormone activity, enabled by POMC [PMID 8392067]
   input: MC4R [PMID 8392067]
   occurs in: extracellular region [PMID 8392067]
   part of: negative regulation of appetite [PMID 14764818]